Pathway: protein lipoylation via endogenous pathway
Organism: Deinococcus radiodurans (strain ATCC 13939 / DSM 20539 / JCM 16871 / CCUG 27074 / LMG 4051 / NBRC 15346 / NCIMB 9279 / VKM B-1422 / R1)

Class: Protein modification

Sub-pathway: protein N(6)-(lipoyl)lysine from octanoyl-[acyl-carrier-protein]
Step 1 of 2: Octanoyltransferase, gene lipB (DR_0764), UniProt Q9RWA5, EC 2.3.1.181
  octanoyl-[ACP] + L-lysyl-[protein] = N(6)-octanoyl-L-lysyl-[protein] + holo-[ACP] + H(+) [RHEA:17665]
  Location: Cytoplasm
  Evidence for the pathway: by sequence model
Step 2 of 2: Lipoyl synthase, gene lipA (DR_0765), UniProt Q9RWA4, EC 2.8.1.8
  [[Fe-S] cluster scaffold protein carrying a second [4Fe-4S](2+) cluster] + N(6)-octanoyl-L-lysyl-[protein] + 2 oxidized [2Fe-2S]-[ferredoxin] + 2 S-adenosyl-L-methionine + 4 H(+) = [[Fe-S] cluster scaffold protein] + N(6)-[(R)-dihydrolipoyl]-L-lysyl-[protein] + 4 Fe(3+) + 2 hydrogen sulfide + 2 5'-deoxyadenosine + 2 L-methionine + 2 reduced [2Fe-2S]-[ferredoxin] [RHEA:16585]
  Cofactors: [4Fe-4S] cluster
  Location: Cytoplasm
  Evidence for the pathway: by sequence model
